Organism: Pseudomonas aeruginosa PAO1
Location: Cytoplasmic
General function: metabolic process
Specific function: catalytic activity

Reactions
Odd-Straight-Chain-234-Sat-FA + ATP + coenzyme A => Odd-Saturated-Fatty-Acyl-CoA + AMP + diphosphate
3-Methyl-Saturated-Fatty-Acids + coenzyme A + ATP => 3-Methyl-Saturated-Fatty-Acyl-CoA + AMP + diphosphate
Long-Chain-Fatty-Acids + coenzyme A + ATP => Long-Chain-Acyl-CoAs + diphosphate + AMP
CPD66-39 + coenzyme A + ATP => Saturated-Fatty-Acyl-CoA + diphosphate + AMP
R2OH-Straight-Chain-234-Sat-FA + ATP + coenzyme A => R2-2OH-Straight-Chain-234-Sat-FA-CoA + AMP + diphosphate
2-Me-Branched-234-Sat-FA + coenzyme A + ATP => 2-Me-Branched-234-Sat-Fatty-Acyl-CoA + diphosphate + AMP

Gene Ontology
Function: catalytic activity
Process: metabolic process

Protein: putative very-long chain acyl-CoA synthetase putative short chain dehydrogenase involved in catabolism of citronellol (atuH, PA2893)